A KEGG ortholog group

## Reactions catalysed
  Anhydrotetracycline + Oxygen + NADPH + H+ <=> 5a,11a-Dehydrotetracycline + NADP+ + H2O (R04060)
  5a,11a-Dehydrotetracycline + NADPH + H+ + Oxygen <=> 5a,11a-Dehydrooxytetracycline + NADP+ + H2O (R09198)
  Anhydrochlortetracycline + Oxygen + NADPH + H+ <=> 5a,11a-Dehydrochlortetracycline + NADP+ + H2O (R09193)

## Pathways
  Tetracycline biosynthesis (map00253)
  Biosynthesis of type II polyketide products (map01057)
  Metabolic pathways (map01100)
  Biosynthesis of secondary metabolites (map01110)

## Modules
  Tetracycline/oxytetracycline biosynthesis, pretetramide => tetracycline/oxytetracycline (M00780)
  Chlortetracycline biosynthesis, pretetramide => chlortetracycline (M00823)

## Functional classification
  KEGG Orthology (KO) > Brite Hierarchies > Protein families: metabolism > Polyketide biosynthesis proteins
  Enzymes > 1. Oxidoreductases > 1.14  Acting on paired donors, with incorporation or reduction of molecular oxygen > 1.14.13  With NADH or NADPH as one donor, and incorporation of one atom of oxygen into the other donor > 1.14.13.38  anhydrotetracycline 6-monooxygenase
  Enzymes > 1. Oxidoreductases > 1.14  Acting on paired donors, with incorporation or reduction of molecular oxygen > 1.14.13  With NADH or NADPH as one donor, and incorporation of one atom of oxygen into the other donor > 1.14.13.234  5a,11a-dehydrotetracycline 5-monooxygenase
  Polyketide biosynthesis proteins > Polyketide tailoring proteins > Oxygenase

The ortholog described above: anhydrotetracycline 6-monooxygenase / 5a,11a-dehydrotetracycline 5-monooxygenase
KEGG ortholog K14256
Symbol: oxyS, cts8
EC: 1.14.13.38, 1.14.13.234

## Cross-references
  GO: 0047670

## References
  Zhang W et al. Engineered biosynthesis of a novel amidated polyketide, using the malonamyl-specific initiation module from the oxytetracycline polyketide synthase. Appl Environ Microbiol 72:2573-80 (2006) doi:10.1128/AEM.72.4.2573-2580.2006
  Peric-Concha N et al. Ablation of the otcC gene encoding a post-polyketide hydroxylase from the oxytetracyline biosynthetic pathway in Streptomyces rimosus results in novel polyketides with altered chain length. J Biol Chem 280:37455-60 (2005) doi:10.1074/jbc.M503191200
  Wang P et al. Uncovering the enzymes that catalyze the final steps in oxytetracycline biosynthesis. J Am Chem Soc 135:7138-41 (2013) doi:10.1021/ja403516u
